Ligand: mavatrep
Type: synthetic organic

Targets:
- TRPV1 [TRPV1] (channel blocker, antagonist; pIC50 7.6; human; PMID 25850459)
- TRPV1 [Trpv1] (channel blocker, antagonist; pIC50 7.7; rat; PMID 25850459)